MNXR159999: Short O-antigen polysaccharide consisting of 15 repeat units group O:50 to lipopolysaccharide ligase

Reaction: Periplasmic lipopolysaccharide group O:50 with a short O antigen polysaccharide + undecaprenyl diphosphate = Periplasmic O antigen group O:50 polysaccharide with a short chain length (15 repeat units) + Core oligosaccharide lipid A
Not balanced or not checked.
Compounds:
- Periplasmic lipopolysaccharide group O:50 with a short O antigen polysaccharide (MNXM1092151; biggM:LPS50_ST)
- undecaprenyl diphosphate (MNXM1364680; chebi:53042), C55H92O7P2, charge 0, SMILES CC(C)=CCCC(C)=CCCC(C)=CCCC(C)=CCCC(C)=CCCC(C)=CCCC(C)=CCCC(C)=CCCC(C)=CCCC(C)=CCCC(C)=CCOP(=O)(O)OP(=O)(O)O
- Periplasmic O antigen group O:50 polysaccharide with a short chain length (15 repeat units) (MNXM1092359; biggM:OA50_ST)
- Core oligosaccharide lipid A (MNXM47647; biggM:colipa), C176H307N2O100P4, charge -7, SMILES CCCCCCCCCCCCCC(=O)OC(CCCCCCCCCCC)CC(=O)OC1C(NC(=O)CC(CCCCCCCCCCC)OC(=O)CCCCCCCCCCC)C(OCC2OC(OP(=O)([O-])O)C(NC(=O)CC(O)CCCCCCCCCCC)C(OC(=O)CC(O)CCCCCCCCCCC)C2O)OC(COC2(C(=O)[O-])CC(OC3(C(=O)[O-])CC(OC4(C(=O)[O-])CC(O)C(O)C(C(O)CO)O4)C(OC4OC(C)C(O)C(O)C4O)C(C(O)CO)O3)C(OC3OC(C(O)CO)C(OP(=O)([O-])O)C(OC4OC(C(O)COC5OC(C(O)CO)C(O)C(O)C5O)C(OP(=O)([O-])O)C(OC5OC(COC6OC(CO)C(O)C(O)C6O)C(O)C(OC6OC(CO)C(O)C(O)C6OC6OC(COC7OC(C(O)CO)C(O)C(O)C7O)C(O)C(O)C6O)C5O)C4O)C3O)C(C(O)CO)O2)C1OP(=O)([O-])O

The same reaction in each source database:
- BiGG OA50LST (Short O-antigen polysaccharide consisting of 15 repeat units group O:50 to lipopolysaccharide ligase): H+ + Undecaprenyl diphosphate + Periplasmic lipopolysaccharide group O:50 with a short O antigen polysaccharide = Core oligosaccharide lipid A + Periplasmic O antigen group O:50 polysaccharide with a short chain length (15 repeat units)
